Compound: Blp
KEGG compound C21223
Also called: Bacteriocin-like peptide

Properties
Sequence: Gly Leu Trp Glu Asp Leu Leu Tyr Asn Ile Asn Arg Tyr Ala His Tyr Ile Thr
Type: Peptide
Organism: Streptococcus pneumoniae [SPN:SP_0528]

Pathways
Quorum sensing (map02024)

Cross-references
PubChem: 316933504
